Flahaut2013 - Genome-scale metabolic model of L.lactis (MG1363) (BioModels MODEL1310300000): Transport
Organism: Lactococcus lactis
90 reactions and 70 genes.

reaction | equation | compartment | EC | gene rule | PMID
2H3MBt: 2 hydroxy 3 methylbutanoate transport | 2 hydroxy 3 methyl butanoate [cytoplasm] + H [cytoplasm] => 2 hydroxy 3 methyl butanoate [extracellular] + H [extracellular] | several | - | - | -
2H3MPt: 2 hydroxy 3 methylpentanoate transport | 2 hydroxy 3 methyl pentanoate [cytoplasm] + H [cytoplasm] => 2 hydroxy 3 methyl pentanoate [extracellular] + H [extracellular] | several | - | - | -
2HXICt: L 2 hydroxycaproate transport | L 2 hydroxyisocaproate [cytoplasm] + H [cytoplasm] => L 2 hydroxyisocaproate [extracellular] + H [extracellular] | several | - | - | -
2hxict6: L 2 hydroxyisocaproate transport H symport | L 2 hydroxyisocaproate [cytoplasm] + H [cytoplasm] <=> L 2 hydroxyisocaproate [extracellular] + H [extracellular] | several | - | - | -
3MBALt: 3 methylbutanal transport | 3_methylbutanal [cytoplasm] <=> 3_methylbutanal [extracellular] | several | - | - | -
3MBAt6: 3 methylbutanoic acid transport H symport | 3 methylbutanoic acid [cytoplasm] + H [cytoplasm] <=> 3 methylbutanoic acid [extracellular] + H [extracellular] | several | - | - | -
ACALDt: acetaldehyde reversible transport | Acetaldehyde [extracellular] <=> Acetaldehyde [cytoplasm] | several | - | - | -
ACGALpts: N acetylgalactosamine PTS | N Acetyl D galactosamine [extracellular] + Phosphoenolpyruvate [cytoplasm] => N acetylgalactosamine 6 phosphate [cytoplasm] + Pyruvate [cytoplasm] | several | - | llmg_0126 and llmg_0127 | -
ALATA_L: L alanine transaminase | 2_Oxoglutarate + L_Alanine <=> L_Glutamate + Pyruvate | cytoplasm | 2.6.1.2 | llmg_0171 | -
PYRt2: pyruvate reversible transport via proton symport | H [extracellular] + Pyruvate [extracellular] <=> H [cytoplasm] + Pyruvate [cytoplasm] | several | - | - | -
ACGApts: N Acetyl D glucosamine transport via PEPPyr PTS | N Acetyl D glucosamine [extracellular] + Phosphoenolpyruvate [cytoplasm] => N Acetyl D glucosamine 6 phosphate [cytoplasm] + Pyruvate [cytoplasm] | several | - | (llmg_0126 and llmg_0127) or (llmg_0126 and llmg_0127) | -
ACTNdiff: R acetoin diffusion | R Acetoin [extracellular] <=> R Acetoin [cytoplasm] | several | - | - | -
ACt6: acetate transport inout via proton symport | Acetate [extracellular] + H [extracellular] <=> Acetate [cytoplasm] + H [cytoplasm] | several | - | - | -
ADEt2: adenine transport via proton symport reversible | Adenine [extracellular] + H [extracellular] <=> Adenine [cytoplasm] + H [cytoplasm] | several | - | - | -
AEPabc: 2 Aminoethyl phosphonate AEP transport via ABC system | 2 Aminoethyl phosphonate [extracellular] + ATP [cytoplasm] + H2O [cytoplasm] => 2 Aminoethyl phosphonate [cytoplasm] + ADP [cytoplasm] + H [cytoplasm] + Phosphate [cytoplasm] | several | - | (llmg_0313 and llmg_0312 and llmg_0315) or (llmg_0313 and llmg_0312 and llmg_0314) | -
BTDt1_RR: R R butanediol transport inout via diffusion reversible | R R 2 3 Butanediol [cytoplasm] <=> R R 2 3 Butanediol [extracellular] | several | - | - | -
BZALt: benzaldehyde transport | Benzaldehyde [cytoplasm] <=> Benzaldehyde [extracellular] | several | - | - | -
CELBpts: cellobiose transport via PEPPyr PTS | cellobiose [extracellular] + Phosphoenolpyruvate [cytoplasm] => 6 Phospho beta D glucosyl 1 4 D glucose [cytoplasm] + Pyruvate [cytoplasm] | several | - | ((llmg_0437 and llmg_0438 and llmg_0440) and llmg_0126 and llmg_0127) or (llmg_0126 and llmg_0127) | -
CHLabc: choline transport via ABC system | ATP [cytoplasm] + Choline [extracellular] + H2O [cytoplasm] => ADP [cytoplasm] + Choline [cytoplasm] + H [cytoplasm] + Phosphate [cytoplasm] | several | - | llmg_1699 and llmg_1700 | -
CITt2: citrate transport in via proton symport | Citrate [extracellular] + H [extracellular] => Citrate [cytoplasm] + H [cytoplasm] | several | - | - | - Closed in the default model.
CO2t: CO2 transport out via diffusion | CO2 [extracellular] <=> CO2 [cytoplasm] | several | - | - | -
DHAt: Dihydroxyacetone transport via facilitated diffusion | Dihydroxyacetone [extracellular] <=> Dihydroxyacetone [cytoplasm] | several | - | - | -
DIACTt: diacetyl diffusion | Diacetyl [cytoplasm] <=> Diacetyl [extracellular] | several | - | - | -
DRIBt2: deoxyribose transport in via proton symporter | Deoxyribose [extracellular] + H [extracellular] => Deoxyribose [cytoplasm] + H [cytoplasm] | several | - | - | -
ETOHt1: ethanol transport inout via diffusion | Ethanol [extracellular] <=> Ethanol [cytoplasm] | several | - | - | -
FCCabc: ferrichrome transport via ABC system | ATP [cytoplasm] + Fe3 [extracellular] + H2O [cytoplasm] => ADP [cytoplasm] + Fe3 [cytoplasm] + H [cytoplasm] + Phosphate [cytoplasm] | several | - | llmg_0346 and llmg_0347 and llmg_0348 and llmg_0349 | -
FE2abc: iron II transport via ABC system | ATP [cytoplasm] + Fe2 [extracellular] + H2O [cytoplasm] => ADP [cytoplasm] + Fe2 [cytoplasm] + H [cytoplasm] + Phosphate [cytoplasm] | several | - | llmg_0199 | -
FOLt: folate transport via proton simport | Folate [extracellular] + H [extracellular] <=> Folate [cytoplasm] + H [cytoplasm] | several | - | - | -
FORt2: formate transport in via proton symport | Formate [extracellular] + H [extracellular] <=> Formate [cytoplasm] + H [cytoplasm] | several | - | - | -
FRUpts: D fructose transport via PEPPyr PTS | D_Fructose [extracellular] + Phosphoenolpyruvate [cytoplasm] => D Fructose 1 phosphate [cytoplasm] + Pyruvate [cytoplasm] | several | - | (llmg_1568 and llmg_0126 and llmg_0127) or ((llmg_0728 or llmg_0729 or llmg_0727) and llmg_0126 and llmg_0127) | -
GABAt6: 4 aminobutyrate transport inout via proton symport | 4_Aminobutanoate [extracellular] + H [extracellular] <=> 4_Aminobutanoate [cytoplasm] + H [cytoplasm] | several | - | - | -
GALt2: D galactose transport in via proton symport | D_Galactose [extracellular] + H [extracellular] => D_Galactose [cytoplasm] + H [cytoplasm] | several | - | llmg_2237 | -
GCALDt: Glycoaldehydye reversible transport | Glycolaldehyde [extracellular] <=> Glycolaldehyde [cytoplasm] | several | - | - | -
GLCNt2: D gluconate transport via proton symport reversible | D_Gluconate [extracellular] + H [extracellular] <=> D_Gluconate [cytoplasm] + H [cytoplasm] | several | - | llmg_2467 | -
GLCpts: D glucose transport via PEPPyr PTS | D_Glucose [extracellular] + Phosphoenolpyruvate [cytoplasm] => D Glucose 6 phosphate [cytoplasm] + Pyruvate [cytoplasm] | several | - | (llmg_0728 or llmg_0729 or llmg_0727) and llmg_0126 and llmg_0127 | -
GLNabc: L glutamine transport via ABC system | ATP [cytoplasm] + L_Glutamine [extracellular] + H2O [cytoplasm] => ADP [cytoplasm] + L_Glutamine [cytoplasm] + H [cytoplasm] + Phosphate [cytoplasm] | several | 3.6.3.21 | llmg_1942 and llmg_1943 | -
GLUabc: L glutamate transport via ABC system | ATP [cytoplasm] + L_Glutamate [extracellular] + H2O [cytoplasm] => ADP [cytoplasm] + L_Glutamate [cytoplasm] + H [cytoplasm] + Phosphate [cytoplasm] | several | 3.6.3.21 | llmg_1979 and llmg_1978 | -
GLYBabc: glycine betaine transport via ABC system | ATP [cytoplasm] + Glycine_betaine [extracellular] + H2O [cytoplasm] => ADP [cytoplasm] + Glycine_betaine [cytoplasm] + H [cytoplasm] + Phosphate [cytoplasm] | several | - | (llmg_1699 and llmg_1700) or (llmg_1048 and llmg_1049) | -
GLYC3Pt6: Glycerol 3 phosphate phosphate antiporter | sn Glycerol 3 phosphate [extracellular] + Phosphate [cytoplasm] => sn Glycerol 3 phosphate [cytoplasm] + Phosphate [extracellular] | several | - | llmg_0523 | -
GLYCt1: glycerol transport via uniport facilitated diffusion | Glycerol [extracellular] => Glycerol [cytoplasm] | several | - | llmg_1097 or llmg_0870 or llmg_2327 | -
GLYt2: glycine transport in via proton symport | Glycine [extracellular] + H [extracellular] => Glycine [cytoplasm] + H [cytoplasm] | several | - | - | -
GLYt6: glycine transport inout via proton symport | Glycine [extracellular] + H [extracellular] <=> Glycine [cytoplasm] + H [cytoplasm] | several | - | llmg_0375 or llmg_0376 | -
GUAt2: guanine transport in via proton symport | Guanine [extracellular] + H [extracellular] => Guanine [cytoplasm] + H [cytoplasm] | several | - | llmg_1913 | -
H2Ot5: H2O transport via diffusion | H2O [extracellular] <=> H2O [cytoplasm] | several | - | - | -
h2st: h2s transport via diffusion | Hydrogen_sulfide [cytoplasm] <=> Hydrogen_sulfide [extracellular] | several | - | - | -
HISt2: L histidine transport in via proton symport | H [extracellular] + L_Histidine [extracellular] => H [cytoplasm] + L_Histidine [cytoplasm] | several | - | - | -
HXANt2: hypoxanthine transport in via proton symport | H [extracellular] + Hypoxanthine [extracellular] => H [cytoplasm] + Hypoxanthine [cytoplasm] | several | - | llmg_1913 | -
ILEt6: L isoeucine transport inout via proton symport | H [extracellular] + L_Isoleucine [extracellular] <=> H [cytoplasm] + L_Isoleucine [cytoplasm] | several | - | llmg_0650 | -
INSt2r: inosine transport in via proton symport reversible | H [extracellular] + Inosine [extracellular] <=> H [cytoplasm] + Inosine [cytoplasm] | several | - | - | -
LCTSt6: lactose transport inout via proton symport | H [extracellular] + Lactose [extracellular] <=> H [cytoplasm] + Lactose [cytoplasm] | several | - | - | -
LEUt6: L leucine transport inout via proton symport | H [extracellular] + L_Leucine [extracellular] <=> H [cytoplasm] + L_Leucine [cytoplasm] | several | - | llmg_0650 | -
LYSt6: L lysine transport inout via proton symport | H [extracellular] + L_Lysine [extracellular] <=> H [cytoplasm] + L_Lysine [cytoplasm] | several | - | llmg_2477 or llmg_0386 | -
L_LACt2: L lactate reversible transport via proton symport | H [extracellular] + L_Lactate [extracellular] <=> H [cytoplasm] + L_Lactate [cytoplasm] | several | - | - | -
MALt2: L malate transport in via proton symport | H [extracellular] + L_Malate [extracellular] => H [cytoplasm] + L_Malate [cytoplasm] | several | - | llmg_1637 | -
MANpts: D mannose transport via PEPPyr PTS | D_Mannose [extracellular] + Phosphoenolpyruvate [cytoplasm] => D Mannose 6 phosphate [cytoplasm] + Pyruvate [cytoplasm] | several | - | (llmg_0728 or llmg_0729 or llmg_0727) and llmg_0126 and llmg_0127 | -
METDabc: D methionine transport via ABC system | ATP [cytoplasm] + H2O [cytoplasm] + D_Methionine [extracellular] => ADP [cytoplasm] + H [cytoplasm] + D_Methionine [cytoplasm] + Phosphate [cytoplasm] | several | - | (llmg_0342 and llmg_0341 and llmg_0338) or (llmg_0342 and llmg_0341 and llmg_0335) or (llmg_0342 and llmg_0341 and llmg_0336) or (llmg_0342 and llmg_0341 and llmg_0340) | -
METt2: L methionine transport in via proton symport | H [extracellular] + L_Methionine [extracellular] => H [cytoplasm] + L_Methionine [cytoplasm] | several | - | - | -
MNLpts: mannitol transport via PEPPyr PTS | D_Mannitol [extracellular] + Phosphoenolpyruvate [cytoplasm] => D Mannitol 1 phosphate [cytoplasm] + Pyruvate [cytoplasm] | several | - | (llmg_0022 and llmg_0024) and llmg_0126 and llmg_0127 | -
MNabc: manganese transport via ABC system | ATP [cytoplasm] + H2O [cytoplasm] + Mn2 [extracellular] => ADP [cytoplasm] + H [cytoplasm] + Mn2 [cytoplasm] + Phosphate [cytoplasm] | several | 3.6.3.35 | llmg_1136 and llmg_1137 and llmg_1138 | -
NACUP: Nicotinic acid uptake | Nicotinate [extracellular] => Nicotinate [cytoplasm] | several | - | - | -
NH4t: ammonia transport via diffusion | Ammonium [extracellular] <=> Ammonium [cytoplasm] | several | - | llmg_0910 | -
O2t: O2 transport in via diffusion | O2 [extracellular] <=> O2 [cytoplasm] | several | - | - | - Closed in the default model.
OROt6: Orotic acid transport inout via proton symporter | H [extracellular] + Orotate [extracellular] <=> H [cytoplasm] + Orotate [cytoplasm] | several | - | - | -
PABAt: para aminobenzoic acid transport | 4_Aminobenzoate [extracellular] <=> 4_Aminobenzoate [cytoplasm] | several | - | - | -
PACALDt: phenylacetaldehyde transport | Phenylacetaldehyde [cytoplasm] <=> Phenylacetaldehyde [extracellular] | several | - | - | -
PEAt: phenylethylalcohol transport | Phenylethyl_alcohol [cytoplasm] <=> Phenylethyl_alcohol [extracellular] | several | - | - | -
PHEt6: L phenylalanine transport inout via proton symport | H [extracellular] + L_Phenylalanine [extracellular] <=> H [cytoplasm] + L_Phenylalanine [cytoplasm] | several | - | - | -
PIabc: phosphate transport via ABC system | ATP [cytoplasm] + H2O [cytoplasm] + Phosphate [extracellular] => ADP [cytoplasm] + H [cytoplasm] + 2 Phosphate [cytoplasm] | several | 3.6.3.27 | llmg_1896 and llmg_1897 and llmg_1898 and llmg_1899 and llmg_1900 and llmg_1901 | -
PTRCabc: putrescine transport via ABC system | ATP [cytoplasm] + H2O [cytoplasm] + Putrescine [extracellular] => ADP [cytoplasm] + H [cytoplasm] + Phosphate [cytoplasm] + Putrescine [cytoplasm] | several | 3.6.3.31 | llmg_1328 and llmg_1327 and llmg_1326 and llmg_1325 | -
RIBFLVt2: riboflavin transport in via proton symport | H [extracellular] + Riboflavin [extracellular] => H [cytoplasm] + Riboflavin [cytoplasm] | several | - | - | -
RIBabc: D ribose transport via ABC system | ATP [cytoplasm] + H2O [cytoplasm] + D_Ribose [extracellular] => ADP [cytoplasm] + H [cytoplasm] + Phosphate [cytoplasm] + D_Ribose [cytoplasm] | several | 3.6.3.17 | llmg_0787 and llmg_0788 and llmg_0789 | -
RIBt2: ribose transport in via proton symporter | H [extracellular] + D_Ribose [extracellular] => H [cytoplasm] + D_Ribose [cytoplasm] | several | - | - | -
SBTpts: D sorbitol transport via PEPPyr PTS | Phosphoenolpyruvate [cytoplasm] + D_Sorbitol [extracellular] => Pyruvate [cytoplasm] + D Sorbitol 6 phosphate [cytoplasm] | several | - | llmg_0126 and llmg_0127 | -
SER_Dt6: D serine transport inout via proton symport | H [extracellular] + D_Serine [extracellular] <=> H [cytoplasm] + D_Serine [cytoplasm] | several | - | llmg_0375 or llmg_0376 | -
SERt6: L serine transport inout via proton symport | H [extracellular] + L_Serine [extracellular] <=> H [cytoplasm] + L_Serine [cytoplasm] | several | - | - | -
SO4t2: sulfate transport in via proton symport | H [extracellular] + Sulfate [extracellular] => H [cytoplasm] + Sulfate [cytoplasm] | several | - | llmg_0063 | -
SUCCt6: succinate transporter inout via proton symport | H [extracellular] + Succinate [extracellular] <=> H [cytoplasm] + Succinate [cytoplasm] | several | - | - | -
SUCpts: sucrose transport via PEPPyr PTS | Phosphoenolpyruvate [cytoplasm] + Sucrose [extracellular] => Pyruvate [cytoplasm] + Sucrose 6 phosphate [cytoplasm] | several | - | (llmg_0126 and llmg_0127) or (llmg_1426 and llmg_0126 and llmg_0127) | -
THMDt2: thymidine transport in via proton symport | H [extracellular] + Thymidine [extracellular] => H [cytoplasm] + Thymidine [cytoplasm] | several | - | - | -
THMabc: thiamine transport via ABC system | ATP [cytoplasm] + H2O [cytoplasm] + Thiamin [extracellular] => ADP [cytoplasm] + H [cytoplasm] + Phosphate [cytoplasm] + Thiamin [cytoplasm] | several | - | - | -
THRt2: L threonine transport in via proton symport | H [extracellular] + L_Threonine [extracellular] => H [cytoplasm] + L_Threonine [cytoplasm] | several | - | - | -
THRt6: L threonine transport inout via proton symporter | H [extracellular] + L_Threonine [extracellular] <=> H [cytoplasm] + L_Threonine [cytoplasm] | several | - | - | -
TREpts: trehalose transport via PEPPyr PTS | Phosphoenolpyruvate [cytoplasm] + Trehalose [extracellular] => Pyruvate [cytoplasm] + alpha alpha Trehalose 6 phosphate [cytoplasm] | several | 2.7.1.69 | llmg_0454 and llmg_0126 and llmg_0127 | -
TRPt6: L tryptophan transport inout via proton symport | H [extracellular] + L_Tryptophan [extracellular] <=> H [cytoplasm] + L_Tryptophan [cytoplasm] | several | - | - | -
TYRt6: L tyrosine transport inout via proton symport | H [extracellular] + L_Tyrosine [extracellular] <=> H [cytoplasm] + L_Tyrosine [cytoplasm] | several | - | - | -
URAt2: uracil transport in via proton symport | H [extracellular] + Uracil [extracellular] => H [cytoplasm] + Uracil [cytoplasm] | several | - | llmg_0891 | -
VALt6: L valine transport inout via proton symport | H [extracellular] + L_Valine [extracellular] <=> H [cytoplasm] + L_Valine [cytoplasm] | several | - | llmg_0650 | -
XANt2: xanthine transport in via proton symport | H [extracellular] + Xanthine [extracellular] => H [cytoplasm] + Xanthine [cytoplasm] | several | - | llmg_1345 | -
PROabc: L proline transport via ABC system | ATP [cytoplasm] + H2O [cytoplasm] + L_Proline [extracellular] => ADP [cytoplasm] + H [cytoplasm] + Phosphate [cytoplasm] + L_Proline [cytoplasm] | several | - | llmg_1048 and llmg_1049 | -
PROt3: L proline transport out via proton antiport | H [extracellular] + L_Proline [cytoplasm] => H [cytoplasm] + L_Proline [extracellular] | several | - | - | -